Retinol metabolism in Streptomyces albus J1074
Subsystem of Salb-GEM, a genome-scale metabolic model of Streptomyces albus J1074. It holds 3 reactions and 4 genes.
The model file names no subsystems; reactions are grouped by the subsystem or pathway that their identifiers have in BiGG, VMH, KEGG or MetaCyc, so a group may be only a fragment of its pathway.

- NAD+ + Retinol <=> H+ + NADH + Retinal in the cytoplasm. retinol:NAD+ oxidoreductase (EC 1.1.1.1, 1.1.1.105), encoded by XNR_0705 or XNR_4234 or XNR_4395 or XNR_5704. Additional reactions based on new genes from KEGG
- Bathorhodopsin => Lumirhodopsin in the cytoplasm. Bathorhodopsin isomerase (spontaneous), no gene assigned. Additional reactions based on new genes from KEGG
- Lumirhodopsin => Metarhodopsin in the cytoplasm. Lumirhodopsin isomerase (spontaneous), no gene assigned. Additional reactions based on new genes from KEGG